The Membrane Potential-dissipating Orphan 10 Toxin, (OrtT) Family (TC 1.C.130)
============================================================

Transporter Classification Database family. Class 1: Channels/Pores; subclass 1.C: Pore-Forming Toxins (Proteins and Peptides).

The Membrane Potential-dispersing Orphan 10 Toxin, (OrtT) Family OrtT (YdcX), of 57 aas and 2 TMSs, is important for maintaining cell fitness during stress related to the stringent response (decreased amino acid, purine and thymidine availability). Overexpression inhibits cell growth, increases the formation of persister cells, and causes 99.9% of cells to undergo bacterial lysis within 2 hours after induction. Nucleoids condense, the cytoplasm seems empty and the periplasmic space enlarges. The intracellular ATP level decreases about 30-fold suggesting that the membrane potential may be disrupted (Islam et al. 2015). Although this protein is homologous to GhoT, the toxic component of a type IV toxin-antitoxin system, no antitoxin has been found. GhoS (the antitoxin for GhoT), YdcY (the neighboring gene), 5'- and 3'-UTRs as well as approximately 620 bp lengths of the BW25113 genome DNA were tested (Islam et al. 2015). The C-terminal (CT) toxin domains of contact-dependent growth inhibition (CDI) CdiA proteins target Gram-negative bacteria and must breach both the outer and inner membranes of target cells to exert growth inhibitory activity. It crosses the inner membrane via the SecY general secretory pathway (3.A.5.1.1) (Jones et al. 2021).